enabled by dot1l Xtro
GO-CAM causal activity model. Organism: Xenopus tropicalis.
Gene products: dot1l

Activities:
1. histone H3K79 methyltransferase activity, enabled by dot1l [PMID 41776679]
   part of: metamorphosis [PMID 41776679]